Pathway figure: Scheme of the biosynthetic pathway of anthocyanin
Paper: Comparative Leaves Transcriptome Analysis Emphasizing on Accumulation of Anthocyanins in Brassica: Molecular Regulation and Potential Interaction with Photosynthesis. Muhammad A. Mushtaq, et al. Front Plant Sci. 2016;7:311. PMC4796009, F1
Automatic matches of the figure's words to Homo sapiens gene names (unchecked): MYBL2
